ATG5
Type: protein
Organism: Homo sapiens
Identifier: Q9H1Y0
Protein name: Autophagy protein 5

Curated causal relations that act on it:
- WDFY3 (WD repeat and FYVE domain-containing protein 3) up-regulates the quantity of ATG5 by binding.
  Evidence (PMID 20417604; Homo sapiens, fibroblast): Alfy is recruited to intracellular inclusions and scaffolds a complex between p62(SQSTM1)-positive proteins and the autophagic effectors Atg5, Atg12, Atg16L and LC3. Alfy directly interacts with Atg5 and can be found in a complex with Atg5, Atg12 and Atg16L
- USP13 (Ubiquitin carboxyl-terminal hydrolase 13) stabilizes ATG5 by deubiquitination.
  Evidence (PMID 36528756): Here, we identified USP13 as an essential deubiquitinase that stabilizes ATG5 in a process that depends on the PAK1 serine/threonine-protein kinase and which enhances autophagy and promotes IM resistance in GIST cells.
- PAK1 (Serine/threonine-protein kinase PAK 1) stabilizes ATG5 by phosphorylation at Thr101 (SALPWNItVHFKSFP).
  Evidence (PMID 36528756): Here, we identified USP13 as an essential deubiquitinase that stabilizes ATG5 in a process that depends on the PAK1 serine/threonine-protein kinase and which enhances autophagy and promotes IM resistance in GIST cells.  As PAK1-mediated phosphorylation at residue T101 protects ATG5 from ubiquitination-dependent degradation
- TUFM (Elongation factor Tu, mitochondrial) down-regulates the activity of ATG5 by binding.
  Evidence (PMID 33113344; Homo sapiens): PINK1 interacts with the autophagy effector TUFm and phosphorylates TUFm at Ser222. These results indicated that p222-hTUFm sequestered more monomer Atg5 and reduced the conjugated Atg5-Atg12 complex to subdue mitophagy.